LINC00243 (Homo sapiens): relations recorded in Comparative Toxicogenomics Database

LINC00243 is affected by cadmium atom [PMID 35301059].